Target: GPRC5A
Organism: Homo sapiens
Identifier: Q8NFJ5
Protein name: Retinoic acid-induced protein 3

Regulation collected from pathway and interaction resources:
ATR (Serine/threonine-protein kinase ATR) acts on GPRC5A [SPIKE; PMID 18077418]
EGFR (Epidermal growth factor receptor) inhibits GPRC5A [PhosphoSite, REACH, SIGNOR, iPTMnet; PMID 25311788]
RARA (Retinoic acid receptor alpha) activates GPRC5A [SPIKE; PMID 17239240]
RARA (Retinoic acid receptor alpha) induces transcription of GPRC5A [DoRothEA-A, HTRI, HTRIdb, PAZAR, TFe, DoRothEA confidence A; PMID 17239240, 19279407]
AR (Androgen receptor) regulates transcription of GPRC5A [HTRIdb; PMID 20610535]
FOSB+JUN complex induces transcription of GPRC5A [ExTRI, NTNU.Curated; PMID 14706456]
FOSB+JUNB complex induces transcription of GPRC5A [ExTRI, NTNU.Curated; PMID 14706456]
FOSB+JUND complex induces transcription of GPRC5A [ExTRI, NTNU.Curated; PMID 14706456]
FOSL1+JUN complex induces transcription of GPRC5A [ExTRI, NTNU.Curated; PMID 14706456]
FOSL1+JUNB complex induces transcription of GPRC5A [ExTRI, NTNU.Curated; PMID 14706456]
FOSL1+JUND complex induces transcription of GPRC5A [ExTRI, NTNU.Curated; PMID 14706456]
FOSL2+JUN complex induces transcription of GPRC5A [ExTRI, NTNU.Curated; PMID 14706456]
FOSL2+JUNB complex induces transcription of GPRC5A [ExTRI, NTNU.Curated; PMID 14706456]
FOSL2+JUND complex induces transcription of GPRC5A [ExTRI, NTNU.Curated; PMID 14706456]
FOS+JUN complex induces transcription of GPRC5A [ExTRI, NTNU.Curated; PMID 14706456]
FOS+JUNB complex induces transcription of GPRC5A [ExTRI, NTNU.Curated; PMID 14706456]
FOS+JUND complex induces transcription of GPRC5A [ExTRI, NTNU.Curated; PMID 14706456]
JUN complex induces transcription of GPRC5A [ExTRI, NTNU.Curated; PMID 14706456]
JUN (Transcription factor Jun) induces transcription of GPRC5A [NTNU.Curated; PMID 14706456]
JUNB complex induces transcription of GPRC5A [ExTRI, NTNU.Curated; PMID 14706456]
JUNB+JUND complex induces transcription of GPRC5A [ExTRI, NTNU.Curated; PMID 14706456]
JUND complex induces transcription of GPRC5A [ExTRI, NTNU.Curated; PMID 14706456]
JUN+JUNB complex induces transcription of GPRC5A [ExTRI, NTNU.Curated; PMID 14706456]
JUN+JUND complex induces transcription of GPRC5A [ExTRI, NTNU.Curated; PMID 14706456]
RARG (Retinoic acid receptor gamma) induces transcription of GPRC5A [HTRI, HTRIdb, DoRothEA confidence D; PMID 19279407]
RXRA (Retinoic acid receptor RXR-alpha) induces transcription of GPRC5A [HTRI, HTRIdb, DoRothEA confidence D; PMID 19279407]
RXRB (Retinoic acid receptor RXR-beta) induces transcription of GPRC5A [HTRI, HTRIdb, DoRothEA confidence D; PMID 19279407]
TFAP2A (Transcription factor AP-2-alpha) induces transcription of GPRC5A [ENCODE-proximal, ExTRI, NTNU.Curated; PMID 14706456]
TP53 (Cellular tumor antigen p53) represses transcription of GPRC5A [ExTRI, NTNU.Curated, PAZAR, DoRothEA confidence D; PMID 15659406]
Phosphorylation at Tyr317 by EGFR [PhosphoSite, REACH, SIGNOR; PMID 25311788]
Phosphorylation at Tyr320 by EGFR [PhosphoSite, REACH, SIGNOR; PMID 25311788]
Phosphorylation at Tyr347 by EGFR [PhosphoSite, REACH, SIGNOR; PMID 25311788]
Phosphorylation at Tyr350 by EGFR [PhosphoSite, REACH, SIGNOR; PMID 25311788]

Intercellular roles and location: cell surface, extracellular, intracellular, plasma membrane, plasma membrane transmembrane, receptor, transmembrane
NetPath pathways: Epidermal growth factor receptor (EGFR)